Curated chemical-gene interactions, Comparative Toxicogenomics Database
Organism: Homo sapiens

Interactions in context:
- the compound promotes the reaction [Vitamin K 3 results in increased expression of ATF6 protein] (PMID 19819344)
- [the compound co-treated with Vitamin K 3] affects the localization of CASP4 protein (PMID 19819344)
- the compound promotes the reaction [Vitamin K 3 results in increased expression of DDIT3 protein] (PMID 19819344)
- the compound promotes the reaction [Vitamin K 3 results in increased expression of HSPA5 protein] (PMID 19819344)
- [the compound co-treated with Vitamin K 3] results in increased expression of MAP1LC3B protein (PMID 19819344)

Compound: S 3483 (MeSH C113180)
